Lipopolysaccharide biosynthesis in Agrobacterium fabrum (strain C58 / ATCC 33970) (Agrobacterium tumefaciens (strain C58))

Class: Bacterial outer membrane biogenesis

Member: 2-dehydro-3-deoxyphosphooctonate aldolase, gene kdsA (Atu1424), UniProt Q8UFH3, EC 2.5.1.55
  D-arabinose 5-phosphate + phosphoenolpyruvate + H2O = 3-deoxy-alpha-D-manno-2-octulosonate-8-phosphate + phosphate [RHEA:14053]
  Location: Cytoplasm
  Evidence for the pathway: by sequence model
Member: 3-deoxy-manno-octulosonate cytidylyltransferase, gene kdsB (Atu0100), UniProt A9CKP8, EC 2.7.7.38
  3-deoxy-alpha-D-manno-oct-2-ulosonate + CTP = CMP-3-deoxy-beta-D-manno-octulosonate + diphosphate [RHEA:23448]
  Location: Cytoplasm
  Evidence for the pathway: by sequence model
